MNXR136034: fatty-acid--CoA ligase (hexadecenoate), peroxisomal

Reaction: diphosphate (MNXM11) + hexadecenoyl-CoA (MNXM56353) + AMP (MNXM728294) = ATP (MNXM3) + CoA (MNXM727276) + hexadecenoate (MNXM900)
Not balanced or not checked.
Compounds:
- diphosphate (MNXM11; chebi:33019), HO7P2, charge -3, SMILES [H]OP(=O)([O-])OP(=O)([O-])[O-]
- hexadecenoyl-CoA (MNXM56353; chebi:24549)
- AMP (MNXM728294; chebi:456215), C10H12N5O7P, charge -2, SMILES NC1=NC=NC2=C1N=CN2[C@@H]1O[C@H](COP(=O)([O-])[O-])[C@@H](O)[C@H]1O
- ATP (MNXM3; chebi:30616), C10H12N5O13P3, charge -4, SMILES NC1=NC=NC2=C1N=CN2[C@@H]1O[C@H](COP(=O)([O-])OP(=O)([O-])OP(=O)([O-])[O-])[C@@H](O)[C@H]1O
- CoA (MNXM727276; chebi:57287), C21H32N7O16P3S, charge -4, SMILES CC(C)(COP(=O)([O-])OP(=O)([O-])OC[C@H]1O[C@@H](N2C=NC3=C2N=CN=C3N)[C@H](O)[C@@H]1OP(=O)([O-])[O-])[C@@H](O)C(=O)NCCC(=O)NCCS
- hexadecenoate (MNXM900; seedM:cpd15237)

The same reaction in each source database:
- ModelSEED rxn09450 (fatty-acid--CoA ligase (hexadecenoate), peroxisomal; FACOAL161; fatty-acid--CoA ligase (hexadecenoate)): ATP + CoA + hexadecenoate = PPi + AMP + Hexadecenoyl-CoA
- ModelSEED rxn39080 (fatty-acid--CoA ligase (hexadecenoate), peroxisomal; FACOAL161p; fatty-acid--CoA ligase (hexadecenoate)): ATP + CoA + hexadecenoate = PPi + AMP + Hexadecenoyl-CoA
